Il21r (MGI:MGI:1890475)
GO-CAM causal activity model. Organism: Mus musculus.

Annotated activities:
- Il21r has cytokine receptor activity [sequence orthology: PMID 11016959]
- Il21r has transmembrane signaling receptor activity [sequence orthology: PMID 11016959]